FAM111B (Homo sapiens): relations recorded in Comparative Toxicogenomics Database
Pathway Commons computed the links between genes from records about chemicals. Many just mean that two genes share a chemical or a treatment in the cited papers.

FAM111B has its expression controlled by EGF [PMID 24758408]; NOG [PMID 27188386].
FAM111B is affected by (-)-demecolcine [PMID 23649840]; 17beta-estradiol [PMID 24758408]; 17beta-hydroxy-5alpha-androstan-3-one [PMID 29581250]; 2,2',4,4'-Tetrabromodiphenyl ether [PMID 31173147]; 2,3,7,8-tetrachlorodibenzodioxine [PMID 26159488]; 2-palmitoylglycerol [PMID 37199045]; BKM120 [PMID 36139627]; Dasatinib [PMID 20579391]; Lasiocarpine [PMID 32234424]; N(alpha)-methyl-L-tryptophan [PMID 31054353]; Polystyrenes [PMID 25102311]; Resveratrol [PMID 19167446]; S-(1,2-dichlorovinyl)-L-cysteine [PMID 35811015]; Silver [PMID 26014281]; Vincristine [PMID 23649840]; aflatoxin B1 [PMID 21641981, 27153756]; aflatoxin M1 [PMID 30928695]; all-trans-retinoic acid [PMID 21934132]; aristolochic acid A [PMID 33212167]; azathioprine [PMID 22623647]; benzo[a]pyrene [PMID 27901495, 32234424, 32717239]; benzo[a]pyrene diol epoxide I [PMID 20018196]; bisphenol A [PMID 29275510, 30903817, 37244401]; calcitriol [PMID 21592394]; cannabidiol [PMID 33244087].
FAM111B is affected by cisplatin [PMID 27594783]; coumestrol [PMID 19167446]; cyclosporin A [PMID 20106945, 21632981, 25562108]; dicrotophos [PMID 28302478]; dioxygen [PMID 26516004]; disodium selenite [PMID 24383545]; dorsomorphin [PMID 27188386]; doxorubicin [PMID 30031762]; endosulfan [PMID 26159488]; ethyl methanesulfonate [PMID 23649840]; folic acid [PMID 24657277]; fonofos [PMID 22847954]; geldanamycin [PMID 26705709]; leflunomide [PMID 28988120]; lipopolysaccharide [PMID 35811015]; methotrexate [PMID 24657277]; methyl methanesulfonate [PMID 23649840]; methylmercury chloride [PMID 28001369]; nickel atom [PMID 25583101]; niclosamide [PMID 28284560, 36318118]; nitrogen oxide [PMID 34941772]; p-chloromercuribenzoic acid [PMID 26272509]; parathion [PMID 22847954]; perfluorononanoic acid [PMID 32588087]; perfluorooctanoic acid [PMID 36326898].
FAM111B is affected by propanal [PMID 26079696]; ribonucleotide; silicon dioxide [PMID 23806026]; sodium arsenite [PMID 22714537, 28595984, 29301061, 34032870]; sotorasib [PMID 36139627]; sunitinib [PMID 31533062]; terbufos [PMID 22847954]; testosterone [PMID 21592394]; thimerosal [PMID 27188386]; trametinib [PMID 36139627]; urethane [PMID 28818685]; valproic acid [PMID 23179753, 26272509, 27188386].